Operon: cytidyl pyrophosphate biosynthesis of isoprenoids (PW000988)

Organism: Escherichia coli K-12 MG1655
Source: ECMDB

Proteins
2-C-methyl-D-erythritol 2,4-cyclodiphosphate synthase (ispF, b2746, P62617); 2-C-methyl-D-erythritol 4-phosphate cytidylyltransferase (ispD, b2747, Q46893); DNA-directed RNA polymerase subunit alpha (rpoA, b3295, P0A7Z4); DNA-directed RNA polymerase subunit beta (rpoB, b3987, P0A8V2); DNA-directed RNA polymerase subunit beta' (rpoC, b3988, P0A8T7); RNA polymerase sigma factor RpoD (rpoD, b3067, P00579)